Transcriptional Profiling of Porcine HCC Xenografts Provides Insights Into Tumor Cell Microenvironment Signaling
Transcriptional Profiling of Porcine HCC Xenografts Provides Insights Into Tumor Cell Microenvironment Signaling. Shovik S. Patel, et al. Front Genet. 2021;12:657330. PMC8118521, F3

Differential Expression in the Hepatic Fibrosis Signaling Pathway. Differential expression of genes in the hepatic fibrosis signaling canonical pathway in IPA (edited for simpler visualization; for full pathway, see ). Molecule interactions are shown as explained in the legend. DEGs are highlighted either in red (upregulated TME genes) or green (upregulated HCC tumor genes). Color intensity indicates Increasing or decreasing degree of fold change.

Candidate Homo sapiens genes, from OCR of the figure and alias matching: SMAD2, SMAD3, SMAD4, ACTA2, TNF, CCN2, CCL2, MMP13, CDKN1B, MTOR
Candidate Mus musculus genes, from OCR of the figure and alias matching: Smad2, Smad3, Smad4, Acta2, Tnf, Ccn2, Ccl2, Mmp13, ba, Cdkn1b, Mtor
